Reaction: Monogalactosyldiacylglycerol (1-(9Z,12Z)-octadecadienoyl,2-(7Z)-hexadecenoyl, 18:2(9Z,12Z)/16:1(7Z)) (MNXM146292) + a reduced ferredoxin [iron-sulfur] cluster (MNXM169) + 4 NADP(+) (MNXM5) + 2 H2O (WATER) = Monogalactosyldiacylglycerol (1-(9Z,12Z)-octadecadienoyl,2-hexadecanoyl, 18:2(9Z,12Z)/16:0) (MNXM146293) + an oxidized ferredoxin [iron-sulfur] cluster (MNXM178) + O2 (MNXM735438) + 4 NADPH (MNXM738702)
Not balanced or not checked.
Compounds:
- Monogalactosyldiacylglycerol (1-(9Z,12Z)-octadecadienoyl,2-(7Z)-hexadecenoyl, 18:2(9Z,12Z)/16:1(7Z)) (MNXM146292; biggM:mgdg1829Z12Z1617Z)
- a reduced ferredoxin [iron-sulfur] cluster (MNXM169; metacycM:Reduced-ferredoxins), Fe2S2*8, charge 1, SMILES [*][*][Fe+2]1([*][*])[S-2][Fe+3]([*][*])([*][*])[S-2]1
- NADP(+) (MNXM5; chebi:58349), C21H25N7O17P3, charge -3, SMILES NC(=O)C1=CC=C[N+]([C@@H]2O[C@H](COP(=O)([O-])OP(=O)([O-])OC[C@H]3O[C@@H](N4C=NC5=C4N=CN=C5N)[C@H](OP(=O)([O-])[O-])[C@@H]3O)[C@@H](O)[C@H]2O)=C1
- H2O (WATER; mnx:WATER), H2O, charge 0, SMILES [H]O[H]
- Monogalactosyldiacylglycerol (1-(9Z,12Z)-octadecadienoyl,2-hexadecanoyl, 18:2(9Z,12Z)/16:0) (MNXM146293; biggM:mgdg1829Z12Z160)
- an oxidized ferredoxin [iron-sulfur] cluster (MNXM178; metacycM:Oxidized-ferredoxins), Fe2S2*8, charge 2, SMILES [*][*][Fe+3]1([*][*])[S-2][Fe+3]([*][*])([*][*])[S-2]1
- O2 (MNXM735438; chebi:15379), O2, charge 0, SMILES O=O
- NADPH (MNXM738702; chebi:57783), C21H26N7O17P3, charge -4, SMILES NC(=O)C1=CN([C@@H]2O[C@H](COP(=O)([O-])OP(=O)([O-])OC[C@H]3O[C@@H](N4C=NC5=C4N=CN=C5N)[C@H](OP(=O)([O-])[O-])[C@@H]3O)[C@@H](O)[C@H]2O)C=CC1

The same reaction in each source database:
- BiGG: Reduced ferredoxin + 2 H2O H2O + Monogalactosyldiacylglycerol (1-(9Z,12Z)-octadecadienoyl,2-(7Z)-hexadecenoyl, 18:2(9Z,12Z)/16:1(7Z)) + 4 Nicotinamide adenine dinucleotide phosphate = Oxidized ferredoxin + Monogalactosyldiacylglycerol (1-(9Z,12Z)-octadecadienoyl,2-hexadecanoyl, 18:2(9Z,12Z)/16:0) + 4 Nicotinamide adenine dinucleotide phosphate - reduced + O2 O2
- ModelSEED: 4 NADPH + O2 + Oxidizedferredoxin + Monogalactosyldiacylglycerol (1-(9Z,12Z)-octadecadienoyl,2-hexadecanoyl, 18:2(9Z,12Z)/16:0) = 2 H2O + 4 NADP + Reducedferredoxin + Monogalactosyldiacylglycerol (1-(9Z,12Z)-octadecadienoyl,2-(7Z)-hexadecenoyl, 18:2(9Z,12Z)/16:1(7Z))

Names: Monogalatcosyldiacylglycerol palmitate delta7-desaturase (18:2(9Z,12Z)/16:1(7Z)); monogalatcosyldiacylglycerol palmitate delta7-desaturase (18:2(9Z,12Z)/16:1(7Z)); R_MGDGD7DS1829Z12Z1617Z

Source identifiers: BiGG MGDGD7DS1829Z12Z1617Z, ModelSEED rxn34974
MetaNetX MNXR101529
